Organism: Bos taurus (Bovine)

Member: Phosphatidylinositol 4,5-bisphosphate 3-kinase catalytic subunit alpha isoform, gene PIK3CA, UniProt P32871, EC 2.7.1.137, 2.7.1.153, 2.7.11.1
  L-seryl-[protein] + ATP => O-phospho-L-seryl-[protein] + ADP + H(+) [RHEA:17989] PMID:14729945, PMID:15178440
  a 1,2-diacyl-sn-glycero-3-phospho-(1D-myo-inositol) + ATP => a 1,2-diacyl-sn-glycero-3-phospho-(1D-myo-inositol-3-phosphate) + ADP + H(+) [RHEA:12709] PMID:1322797, PMID:14729945, PMID:15178440
  a 1,2-diacyl-sn-glycero-3-phospho-(1D-myo-inositol-4,5-bisphosphate) + ATP => a 1,2-diacyl-sn-glycero-3-phospho-(1D-myo-inositol-3,4,5-trisphosphate) + ADP + H(+) [RHEA:21292]
  1,2-dioctanoyl-sn-glycero-3-phospho-(1D-myo-inositol-4,5-bisphosphate) + ATP => 1,2-dioctanoyl-sn-glycero-3-phospho-(1D-myo-inositol-3,4,5-trisphosphate) + ADP + H(+) [RHEA:55632]
  1-octadecanoyl-2-(5Z,8Z,11Z,14Z)-eicosatetraenoyl-sn-glycero-3-phospho-1D-myo-inositol 4,5-bisphosphate + ATP => 1-octadecanoyl-2-(5Z,8Z,11Z,14Z-eicosatetraenoyl)-sn-glycero-3-phospho-(1D-myo-inositol 3,4,5-triphosphate) + ADP + H(+) [RHEA:43396]
  Evidence for the pathway: curator inference (PMID:1322797, PMID:14729945, PMID:15178440)

Pathway: phosphatidylinositol phosphate biosynthesis (phospholipid metabolism) in Bos taurus (Bovine).
